Bordbar2011_MultiTissueType_MetabolicNetwork (BioModels MODEL1111070003): Reactions with no subsystem (part 4 of 8)
Organism: Homo sapiens
1446 reactions.

508. fatty-acid--CoA ligase (hexadecenoate, C16:1 n-7)
   ATP + CoA + "hexadecenoate (C16:1, n-7)" <=> AMP + "hexadecenoyl-CoA (C16:1CoA, n-7)" + Diphosphate  (hepatocyte_cytosol)

509. serine C-palmitoyltransferase
   H+ + Palmitoyl-CoA (n-C16:0CoA) + L-Serine => 3-Dehydrosphinganine + CO2 + CoA  (hepatocyte_cytosol)

510. 3-Dehydrosphinganine reductase
   3-Dehydrosphinganine + H+ + NADPH => NADP+ + Sphinganine  (hepatocyte_cytosol)

511. fatty acid synthase (n-C18:0)
   3 H+ + hexadecanoate (n-C16:0) + Malonyl-CoA + 2 NADPH => CO2 + CoA + H2O + 2 NADP+ + octadecanoate (n-C18:0)  (hepatocyte_cytosol)

512. fatty-acid--CoA ligase (octadecanoate)
   ATP + CoA + octadecanoate (n-C18:0) <=> AMP + Diphosphate + Stearyl-CoA (n-C18:0CoA)  (hepatocyte_cytosol)

513. carnitine octadecanoyltransferase (C18:0Crn)
   L-Carnitine + Stearyl-CoA (n-C18:0CoA) <=> CoA + Stearoylcarnitine (C18:0Crn)  (hepatocyte_cytosol)

514. stearoyl-CoA desaturase (n-C18:0CoA -> C18:1CoA, n-9), adipocyte
   H+ + NADPH + O2 + Stearyl-CoA (n-C18:0CoA) => 2 H2O + NADP+ + "octadecenoyl-CoA (C18:1CoA, n-9)"  (hepatocyte_cytosol)

515. carnitine octadecenoyltransferase (C18:1Crn, n9)
   L-Carnitine + "octadecenoyl-CoA (C18:1CoA, n-9)" <=> CoA + "octadecenoyl carnitine (C18:1Crn, n9)"  (hepatocyte_cytosol)

516. linoleoyl-CoA desaturase (C18:1CoA,n-9 -> C18:2CoA,n-9)
   H+ + NADPH + O2 + "octadecenoyl-CoA (C18:1CoA, n-9)" => 2 H2O + "isolinoleoyl-CoA (C18:2CoA,n-9)" + NADP+  (hepatocyte_cytosol)

517. fatty-acid--CoA ligase (isolinoleate, C18:2 n-9)
   ATP + CoA + "isolinoleic acid (C18:2, n-9)" <=> AMP + "isolinoleoyl-CoA (C18:2CoA,n-9)" + Diphosphate  (hepatocyte_cytosol)

518. fatty-acyl-CoA elongation (C20:2CoA, n9)
   5 H+ + "isolinoleoyl-CoA (C18:2CoA,n-9)" + Malonyl-CoA + 4 NADPH + O2 => CO2 + CoA + "eicosadienoyl-CoA (C20:2CoA, n-9)" + 3 H2O + 4 NADP+  (hepatocyte_cytosol)

519. eicosadienoyl-CoA desaturase (C20:2CoA,n-9 -> C20:3CoA,n-9)
   "eicosadienoyl-CoA (C20:2CoA, n-9)" + H+ + NADPH + O2 => "eicosatrienoyl-CoA (C20:3CoA, n-9)" + 2 H2O + NADP+  (hepatocyte_cytosol)

520. carnitine eicosatrienoyltransferase (C20:3Crn, n9)
   L-Carnitine + "eicosatrienoyl-CoA (C20:3CoA, n-9)" <=> CoA + "eicosatrienoyl carnitine (C20:3Crn, n9)"  (hepatocyte_cytosol)

521. fatty-acid--CoA ligase (eicosatrienoate, C20:3 n-9)
   ATP + CoA + "eicosatrienoate (C20:3,n-9)" <=> AMP + "eicosatrienoyl-CoA (C20:3CoA, n-9)" + Diphosphate  (hepatocyte_cytosol)

522. fatty-acid--CoA ligase (eicosadienoate, C20:2 n-9)
   ATP + CoA + "eicosadienoate (C20:2, n-9)" <=> AMP + "eicosadienoyl-CoA (C20:2CoA, n-9)" + Diphosphate  (hepatocyte_cytosol)

523. fatty-acid--CoA ligase (octadecenoate, C18:1 n-9)
   ATP + CoA + "octadecenoate (C18:1, n-9)" <=> AMP + "octadecenoyl-CoA (C18:1CoA, n-9)" + Diphosphate  (hepatocyte_cytosol)

524. fatty acid synthase (n-C20:0)
   3 H+ + Malonyl-CoA + 2 NADPH + octadecanoate (n-C18:0) => CO2 + CoA + Eicosanoate (n-C20:0) + H2O + 2 NADP+  (hepatocyte_cytosol)

525. fatty-acid--CoA ligase (eicosanoate, C20:0)
   ATP + CoA + Eicosanoate (n-C20:0) <=> AMP + Eicosanoyl-CoA (n-C20:0CoA) + Diphosphate  (hepatocyte_cytosol)

526. carnitine eicosanoyltransferase (C20:0Crn)
   L-Carnitine + Eicosanoyl-CoA (n-C20:0CoA) <=> CoA + "eicosanoylcarnitine, C20:0crn"  (hepatocyte_cytosol)

527. stearoyl-CoA desaturase (n-C20:0CoA -> C20:1CoA, n-9)
   Eicosanoyl-CoA (n-C20:0CoA) + H+ + NADPH + O2 => "eicosenoyl-CoA (C20:1CoA, n-9)" + 2 H2O + NADP+  (hepatocyte_cytosol)

528. carnitine eicosenoyltransferase (C20:1Crn, n9)
   L-Carnitine + "eicosenoyl-CoA (C20:1CoA, n-9)" <=> CoA + "eicosenoyl carnitine (C20:1Crn, n9)"  (hepatocyte_cytosol)

529. fatty-acid--CoA ligase (eicosenoate, C20:1 n-9)
   ATP + CoA + "eicosenoate (C20:1, n-9)" <=> AMP + "eicosenoyl-CoA (C20:1CoA, n-9)" + Diphosphate  (hepatocyte_cytosol)

530. fatty acid synthase (n-C22:0)
   Eicosanoate (n-C20:0) + 3 H+ + Malonyl-CoA + 2 NADPH => CO2 + CoA + docosanoate (n-C22:0) + H2O + 2 NADP+  (hepatocyte_cytosol)

531. fatty-acid--CoA ligase (docosanoate, C22:0)
   ATP + CoA + docosanoate (n-C22:0) <=> AMP + docosanoyl-CoA (C22:0CoA) + Diphosphate  (hepatocyte_cytosol)

532. fatty-acid--CoA ligase (eicosapentaenoate, C20:5 n-3)
   ATP + CoA + "eicosapentaenoate (C20:5, n-3)" <=> AMP + "eicosapentaenoyl-CoA (C20:5CoA, n-3)" + Diphosphate  (hepatocyte_cytosol)

533. carnitine eicosatetraenoyltransferase (C20:5Crn, n3)
   L-Carnitine + "eicosapentaenoyl-CoA (C20:5CoA, n-3)" <=> CoA + "eicosapentaenoyl carnitine (C20:5Crn, n-3)"  (hepatocyte_cytosol)

534. fatty-acyl-CoA elongation (C22:5CoA, n3)
   "eicosapentaenoyl-CoA (C20:5CoA, n-3)" + 5 H+ + Malonyl-CoA + 4 NADPH + O2 => CO2 + CoA + "docosapentaenoyl-CoA (C22:5CoA, n-3)" + 3 H2O + 4 NADP+  (hepatocyte_cytosol)

535. fatty-acid--CoA ligase (eicosatrienoate, C20:3 n-6), hepatocyte
   ATP + CoA + "eicosatrienoate (C20:3, n-6)" <=> AMP + "eicosatrienoyl-CoA (C20:3CoA, n-6)" + Diphosphate  (hepatocyte_cytosol)

536. carnitine eicosatrienoyltransferase (C20:3Crn, n6)
   L-Carnitine + "eicosatrienoyl-CoA (C20:3CoA, n-6)" <=> CoA + "eicosatrienoyl carnitine (C20:3Crn, n-6)"  (hepatocyte_cytosol)

537. fatty acyl-CoA desaturase (C20:3CoA, n6 -> C20:4CoA, n6)
   "eicosatrienoyl-CoA (C20:3CoA, n-6)" + H+ + NADH + O2 => "eicosatetraenoyl-CoA (C20:4CoA, n-6)" + 2 H2O + NAD+  (hepatocyte_cytosol)

538. carnitine eicosatetraenoyltransferase (C20:4Crn, n6)
   L-Carnitine + "eicosatetraenoyl-CoA (C20:4CoA, n-6)" <=> CoA + "eicosatetraenoyl carnitine (C20:4Crn, n-6)"  (hepatocyte_cytosol)

539. fatty-acid--CoA ligase (eicosatetraenoate, C20:4 n-6)
   ATP + CoA + "eicosatetraenoate (C20:4, n-6)" <=> AMP + "eicosatetraenoyl-CoA (C20:4CoA, n-6)" + Diphosphate  (hepatocyte_cytosol)

540. fatty-acyl-CoA elongation (C22:4CoA, n6)
   "eicosatetraenoyl-CoA (C20:4CoA, n-6)" + 5 H+ + Malonyl-CoA + 4 NADPH + O2 => CO2 + CoA + 3 H2O + 4 NADP+ + "ocosatetraenoyl-CoA (C22:4CoA, n-6)"  (hepatocyte_cytosol)

541. carnitine ocosatetraenoyltransferase (C22:4Crn, n6)
   L-Carnitine + "ocosatetraenoyl-CoA (C22:4CoA, n-6)" <=> CoA + "ocosatetraenoyl carnitine (C22:4Crn, n-6)"  (hepatocyte_cytosol)

542. fatty acyl-CoA desaturase (C22:4CoA, n6 -> C22:5CoA, n6)
   H+ + NADPH + O2 + "ocosatetraenoyl-CoA (C22:4CoA, n-6)" => "docosapentaenoyl-CoA (C22:5CoA, n-6)" + 2 H2O + NADP+  (hepatocyte_cytosol)

543. fatty-acid--CoA ligase (ocosatetraenoate, C22:4 n-6)
   ATP + CoA + "ocosatetraenoate (C22:4, n-6)" <=> AMP + "ocosatetraenoyl-CoA (C22:4CoA, n-6)" + Diphosphate  (hepatocyte_cytosol)

544. fatty-acid--CoA ligase (heptadecanoate, C17:0)
   ATP + CoA + heptadecanoate (C17:0) <=> AMP + heptadecanoyl CoA (C17:0CoA) + Diphosphate  (hepatocyte_cytosol)

545. carnitine pentadecanoyltransferase (C17:0Crn)
   L-Carnitine + heptadecanoyl CoA (C17:0CoA) <=> CoA + heptadecanoyl carnitine (C17:0Crn)  (hepatocyte_cytosol)

546. fatty-acid--CoA ligase (octadecadienoate, C18:3 n-3), hepatocyte
   ATP + CoA + "octadecatrienoate (C18:3, n-3)" <=> AMP + "octadecatrienoyl-CoA (C18:3CoA, n-3)" + Diphosphate  (hepatocyte_cytosol)

547. carnitine octadecatrienoyltransferase (C18:3Crn, n3)
   L-Carnitine + "octadecatrienoyl-CoA (C18:3CoA, n-3)" <=> CoA + "octadecatrienoyl carnitine (C18:3Crn, n3)"  (hepatocyte_cytosol)

548. stearoyl-CoA desaturase (C18:3CoA, n3 -> C18:4CoA, n3)
   H+ + NADPH + O2 + "octadecatrienoyl-CoA (C18:3CoA, n-3)" => 2 H2O + NADP+ + "stearidonyl coenzyme A (C18:4CoA, n-3)"  (hepatocyte_cytosol)

549. fatty-acyl-CoA elongation (C20:4CoA, n3)
   5 H+ + Malonyl-CoA + 4 NADPH + O2 + "stearidonyl coenzyme A (C18:4CoA, n-3)" => CO2 + CoA + "eicosatetraenoyl-CoA (C20:4CoA, n-3)" + 3 H2O + 4 NADP+  (hepatocyte_cytosol)

550. fatty acyl-CoA desaturase (C20:4CoA, n3 -> C20:5CoA, n3)
   "eicosatetraenoyl-CoA (C20:4CoA, n-3)" + H+ + NADH + O2 => "eicosapentaenoyl-CoA (C20:5CoA, n-3)" + 2 H2O + NAD+  (hepatocyte_cytosol)

551. fatty-acid--CoA ligase (eicosatetraenoate, C20:4 n-3)
   ATP + CoA + "eicosatetraenoate (C20:4, n-3)" <=> AMP + "eicosatetraenoyl-CoA (C20:4CoA, n-3)" + Diphosphate  (hepatocyte_cytosol)

552. fatty-acid--CoA ligase (octadecadienoate, C18:3 n-6)
   ATP + CoA + "octadecatrienoate (C18:3, n-6)" <=> AMP + "octadecatrienoyl-CoA (C18:3CoA, n-6)" + Diphosphate  (hepatocyte_cytosol)

553. carnitine octadecatrienoyltransferase (C18:3Crn, n6)
   L-Carnitine + "octadecatrienoyl-CoA (C18:3CoA, n-6)" <=> CoA + "octadecatrienoyl carnitine (C18:3Crn, n6)"  (hepatocyte_cytosol)

554. fatty-acyl-CoA elongation (n-C20:3CoA, n6)
   5 H+ + Malonyl-CoA + 4 NADPH + O2 + "octadecatrienoyl-CoA (C18:3CoA, n-6)" => CO2 + CoA + "eicosatrienoyl-CoA (C20:3CoA, n-6)" + 3 H2O + 4 NADP+  (hepatocyte_cytosol)

555. fatty-acid--CoA ligase (octadecadienoate, C18:2 n-6)
   ATP + CoA + "octadecadienoate (C18:2, n-6)" <=> AMP + "octadecadienoyl-CoA (C18:2CoA, n-6)" + Diphosphate  (hepatocyte_cytosol)

556. carnitine octadecadienoyltransferase (C18:2Crn, n6)
   L-Carnitine + "octadecadienoyl-CoA (C18:2CoA, n-6)" <=> CoA + "octadecadienoyl carnitine (C18:2Crn, n-6)"  (hepatocyte_cytosol)

557. Oleoyl-CoA desaturase (C18:2CoA, n6 -> C18:3CoA, n6)
   H+ + NADPH + O2 + "octadecadienoyl-CoA (C18:2CoA, n-6)" => 2 H2O + NADP+ + "octadecatrienoyl-CoA (C18:3CoA, n-6)"  (hepatocyte_cytosol)

558. fatty-acid--CoA ligase (heptadecanoate, C15:0)
   ATP + CoA + pentadecanoate (C15:0) <=> AMP + pentadecanoyl-CoA (C15:0CoA) + Diphosphate  (hepatocyte_cytosol)

559. carnitine pentadecanoyltransferase (C15:0Crn)
   L-Carnitine + pentadecanoyl-CoA (C15:0CoA) <=> CoA + pentadecanoylcarnitine (C15:0Crn)  (hepatocyte_cytosol)

560. fatty acid synthase (C17:0), cytosol
   3 H+ + Malonyl-CoA + 2 NADPH + pentadecanoate (C15:0) => CO2 + CoA + H2O + heptadecanoate (C17:0) + 2 NADP+  (hepatocyte_cytosol)

561. Phosphatidylserine synthase 1, human hepatocyte
   Choline + 0.001 "Phosphatidylserine, human hepatocyte" <=> 0.001 "Phosphatidylcholine, human hepatocyte" + L-Serine  (hepatocyte_cytosol)

562. L-serine deaminase
   L-Serine => Ammonium + Pyruvate  (hepatocyte_cytosol)

563. L-lactate dehydrogenase
   L-Lactate + NAD+ <=> H+ + NADH + Pyruvate  (hepatocyte_cytosol)

564. malic enzyme (NADP)
   L-Malate + NADP+ <=> CO2 + NADPH + Pyruvate  (hepatocyte_cytosol)

565. ribonucleoside-diphosphate reductase (CDP)
   CDP + Reduced thioredoxin => dCDP + H2O + Oxidized thioredoxin  (hepatocyte_cytosol)

566. nucleoside-diphosphatase (dCDP)
   dCDP + H2O => dCMP + H+ + Phosphate  (hepatocyte_cytosol)

567. dCMP deaminase
   dCMP + H+ + H2O => dUMP + Ammonium  (hepatocyte_cytosol)

568. 5'-nucleotidase (dUMP)
   dUMP + H2O => Deoxyuridine + Phosphate  (hepatocyte_cytosol)

569. deoxyuridine kinase (ATP:Deoxyuridine)
   ATP + Deoxyuridine => ADP + dUMP + H+  (hepatocyte_cytosol)

570. thymidylate synthase
   dUMP + "5,10-Methylenetetrahydrofolate" <=> "7,8-Dihydrofolate" + dTMP  (hepatocyte_cytosol)

571. dTMP kinase
   ATP + dTMP <=> ADP + dTDP  (hepatocyte_cytosol)

572. nucleoside-diphosphate kinase (ATP:dTDP)
   ATP + dTDP <=> ADP + dTTP  (hepatocyte_cytosol)

573. 5'-nucleotidase (dTMP)
   dTMP + H2O => Phosphate + Thymidine  (hepatocyte_cytosol)

574. thymidine kinase (ATP:thymidine)
   ATP + Thymidine => ADP + dTMP + H+  (hepatocyte_cytosol)

575. uridylate kinase (dUMP)
   ATP + dUMP <=> ADP + dUDP  (hepatocyte_cytosol)

576. nucleoside-diphosphatase (dUDP)
   dUDP + H2O => dUMP + H+ + Phosphate  (hepatocyte_cytosol)

577. nucleoside-diphosphate kinase (ATP:dUDP)
   ATP + dUDP <=> ADP + dUTP  (hepatocyte_cytosol)

578. 5'-nucleotidase (dCMP)
   dCMP + H2O => Deoxycytidine + Phosphate  (hepatocyte_cytosol)

579. deoxycytidine deaminase
   Deoxycytidine + H+ + H2O => Deoxyuridine + Ammonium  (hepatocyte_cytosol)

580. nucleoside-diphosphate kinase (ATP:dCDP)
   ATP + dCDP <=> ADP + dCTP  (hepatocyte_cytosol)

581. thioredoxin reductase (NADPH)
   H+ + NADPH + Oxidized thioredoxin <=> NADP+ + Reduced thioredoxin  (hepatocyte_cytosol)

582. ribonucleoside-diphosphate reductase (ADP)
   ADP + Reduced thioredoxin => dADP + H2O + Oxidized thioredoxin  (hepatocyte_cytosol)

583. nucleoside-diphosphate kinase (ATP:dADP)
   ATP + dADP <=> ADP + dATP  (hepatocyte_cytosol)

584. ribonucleoside-diphosphate reductase (GDP)
   GDP + Reduced thioredoxin => dGDP + H2O + Oxidized thioredoxin  (hepatocyte_cytosol)

585. nucleoside-diphosphate kinase (ATP:dGDP)
   ATP + dGDP <=> ADP + dGTP  (hepatocyte_cytosol)

586. ribonucleoside-diphosphate reductase (UDP)
   Reduced thioredoxin + UDP => dUDP + H2O + Oxidized thioredoxin  (hepatocyte_cytosol)

587. glutathione oxidoreductase
   Oxidized glutathione + H+ + NADPH => 2 Reduced glutathione + NADP+  (hepatocyte_cytosol)

588. S-(hydroxymethyl)glutathione synthase
   Formaldehyde + Reduced glutathione <=> S-(Hydroxymethyl)glutathione  (hepatocyte_cytosol)

589. S-(hydroxymethyl)glutathione dehydrogenase
   S-(Hydroxymethyl)glutathione + NAD+ <=> S-Formylglutathione + H+ + NADH  (hepatocyte_cytosol)

590. S-Formylglutathione hydrolase
   S-Formylglutathione + H2O => Formate + Reduced glutathione + H+  (hepatocyte_cytosol)

591. lactoylglutathione lyase
   Reduced glutathione + Methylglyoxal => (R)-S-Lactoylglutathione  (hepatocyte_cytosol)

592. hydroxyacylglutathione hydrolase
   H2O + (R)-S-Lactoylglutathione => Reduced glutathione + H+ + D-Lactate  (hepatocyte_cytosol)

593. glutamate decarboxylase
   L-Glutamate + H+ => 4-Aminobutanoate + CO2  (hepatocyte_cytosol)

594. glutamate formimidoyltransferase
   5-Formiminotetrahydrofolate + L-Glutamate <=> N-Formimidoyl-L-glutamate + "5,6,7,8-Tetrahydrofolate"  (hepatocyte_cytosol)

595. S-adenosyl-L-methionine methyltransferase
   S-Adenosyl-L-methionine + "5,6,7,8-Tetrahydrofolate" => 5-Methyltetrahydrofolate + S-Adenosyl-L-homocysteine  (hepatocyte_cytosol)

596. methylenetetrahydrofolate reductase (NADPH2)
   5-Methyltetrahydrofolate + NADP+ <=> 2 H+ + "5,10-Methylenetetrahydrofolate" + NADPH  (hepatocyte_cytosol)

597. methylenetetrahydrofolate dehydrogenase (NADP)
   "5,10-Methylenetetrahydrofolate" + NADP+ <=> "5,10-Methenyltetrahydrofolate" + NADPH  (hepatocyte_cytosol)

598. formimidoyltetrahydrofolate cyclodeaminase
   5-Formiminotetrahydrofolate + 2 H+ <=> "5,10-Methenyltetrahydrofolate" + Ammonium  (hepatocyte_cytosol)

599. methenyltetrahydrofolate cyclohydrolase
   H2O + "5,10-Methenyltetrahydrofolate" <=> 10-Formyltetrahydrofolate + H+  (hepatocyte_cytosol)

600. phosphoribosylglycinamide formyltransferase, irreversible
   10-Formyltetrahydrofolate + N1-(5-Phospho-D-ribosyl)glycinamide => N2-Formyl-N1-(5-phospho-D-ribosyl)glycinamide + H+ + "5,6,7,8-Tetrahydrofolate"  (hepatocyte_cytosol)

601. phosphoribosylformylglycinamidine synthase
   ATP + N2-Formyl-N1-(5-phospho-D-ribosyl)glycinamide + L-Glutamine + H2O => ADP + 2-(Formamido)-N1-(5-phospho-D-ribosyl)acetamidine + L-Glutamate + 2 H+ + Phosphate  (hepatocyte_cytosol)

602. phosphoribosylaminoimidazole synthetase
   ATP + 2-(Formamido)-N1-(5-phospho-D-ribosyl)acetamidine => ADP + 5-amino-1-(5-phospho-D-ribosyl)imidazole + H+ + Phosphate  (hepatocyte_cytosol)

603. phosphoribosylaminoimidazole carboxylase
   5-amino-1-(5-phospho-D-ribosyl)imidazole + CO2 <=> 5-amino-1-(5-phospho-D-ribosyl)imidazole-4-carboxylate + H+  (hepatocyte_cytosol)

604. phosphoribosylaminoimidazolesuccinocarboxamide synthase
   5-amino-1-(5-phospho-D-ribosyl)imidazole-4-carboxylate + L-Aspartate + ATP <=> (S)-2-[5-Amino-1-(5-phospho-D-ribosyl)imidazole-4-carboxamido]succinate + ADP + H+ + Phosphate  (hepatocyte_cytosol)

605. isoleucine transaminase
   2-Oxoglutarate + L-Isoleucine <=> (S)-3-Methyl-2-oxopentanoate + L-Glutamate  (hepatocyte_cytosol)

606. leucine transaminase
   2-Oxoglutarate + L-Leucine <=> 4-Methyl-2-oxopentanoate + L-Glutamate  (hepatocyte_cytosol)

607. phenylalanine transaminase
   2-Oxoglutarate + L-Phenylalanine <=> L-Glutamate + Phenylpyruvate  (hepatocyte_cytosol)

608. 3-phosphoserine aminotransferase
   3-Phosphohydroxypyruvate + L-Glutamate <=> 2-Oxoglutarate + O-Phospho-L-serine  (hepatocyte_cytosol)

609. isocitrate dehydrogenase (NADP)
   Isocitrate + NADP+ <=> 2-Oxoglutarate + CO2 + NADPH  (hepatocyte_cytosol)

610. tyrosine transaminase
   2-Oxoglutarate + L-Tyrosine <=> 3-(4-Hydroxyphenyl)pyruvate + L-Glutamate  (hepatocyte_cytosol)

611. 4-hydroxyphenylpyruvate dioxygenase
   3-(4-Hydroxyphenyl)pyruvate + O2 => CO2 + Homogentisate  (hepatocyte_cytosol)

612. homogentisate 1,2-dioxygenase
   Homogentisate + O2 => 4-Maleylacetoacetate + H+  (hepatocyte_cytosol)

613. maleylacetoacetate isomerase
   4-Maleylacetoacetate => 4-Fumarylacetoacetate  (hepatocyte_cytosol)

614. fumarylacetoacetase
   4-Fumarylacetoacetate + H2O => Acetoacetate + Fumarate + H+  (hepatocyte_cytosol)

615. argininosuccinate lyase
   N(omega)-(L-Arginino)succinate <=> L-Arginine + Fumarate  (hepatocyte_cytosol)

616. arginase
   L-Arginine + H2O => L-Ornithine + Urea  (hepatocyte_cytosol)

617. ornithine decarboxylase
   H+ + L-Ornithine => CO2 + Putrescine  (hepatocyte_cytosol)

618. spermidine synthase
   S-Adenosylmethioninamine + Putrescine => 5-Methylthioadenosine + H+ + Spermidine  (hepatocyte_cytosol)

619. fumarase
   Fumarate + H2O <=> L-Malate  (hepatocyte_cytosol)

620. malate dehydrogenase
   L-Malate + NAD+ <=> H+ + NADH + Oxaloacetate  (hepatocyte_cytosol)

621. phosphoenolpyruvate carboxykinase (GTP)
   GTP + Oxaloacetate => CO2 + GDP + Phosphoenolpyruvate  (hepatocyte_cytosol)

622. enolase
   D-Glycerate 2-phosphate <=> H2O + Phosphoenolpyruvate  (hepatocyte_cytosol)

623. pyruvate kinase
   ADP + H+ + Phosphoenolpyruvate => ATP + Pyruvate  (hepatocyte_cytosol)

624. valine transaminase
   2-Oxoglutarate + L-Valine <=> 3-Methyl-2-oxobutanoate + L-Glutamate  (hepatocyte_cytosol)

625. phosphoserine phosphatase (L-serine)
   H2O + O-Phospho-L-serine => Phosphate + L-Serine  (hepatocyte_cytosol)

626. 4-hydroxyphenylpyruvate dioxygenase
   O2 + Phenylpyruvate => 2-Hydroxyphenylacetate + CO2  (hepatocyte_cytosol)

627. methionine synthase
   5-Methyltetrahydrofolate + L-Homocysteine => H+ + L-Methionine + "5,6,7,8-Tetrahydrofolate"  (hepatocyte_cytosol)

628. methionine adenosyltransferase
   ATP + H2O + L-Methionine => S-Adenosyl-L-methionine + Phosphate + Diphosphate  (hepatocyte_cytosol)

629. adenosylmethionine decarboxylase
   S-Adenosyl-L-methionine + H+ => S-Adenosylmethioninamine + CO2  (hepatocyte_cytosol)

630. non-enzymatic reaction
   H2O + 3-Sulfinylpyruvate => 2 H+ + Pyruvate + Sulfite  (hepatocyte_cytosol)

631. 3-mercaptopyruvate sulfurtransferase
   Mercaptopyruvate + Sulfite => Pyruvate + Thiosulfate  (hepatocyte_cytosol)

632. phosphoribosylglycinamide synthetase
   ATP + Glycine + 5-Phospho-beta-D-ribosylamine => ADP + N1-(5-Phospho-D-ribosyl)glycinamide + H+ + Phosphate  (hepatocyte_cytosol)

633. threonine aldolase
   L-Threonine <=> Acetaldehyde + Glycine  (hepatocyte_cytosol)

634. aldehyde dehydrogenase (acetaldehyde, NAD)
   Acetaldehyde + H2O + NAD+ => Acetate + 2 H+ + NADH  (hepatocyte_cytosol)

635. acetyl-CoA synthetase
   Acetate + ATP + CoA => Acetyl-CoA + AMP + Diphosphate  (hepatocyte_cytosol)

636. acetyl-CoA C-acetyltransferase
   2 Acetyl-CoA <=> Acetoacetyl-CoA + CoA  (hepatocyte_cytosol)

637. Hydroxymethylglutaryl CoA synthase
   Acetoacetyl-CoA + Acetyl-CoA + H2O => CoA + H+ + Hydroxymethylglutaryl-CoA  (hepatocyte_cytosol)

638. Hydroxymethylglutaryl CoA reductase
   CoA + (R)-Mevalonate + 2 NADP+ <=> 2 H+ + Hydroxymethylglutaryl-CoA + 2 NADPH  (hepatocyte_cytosol)

639. acetyl-CoA carboxylase
   Acetyl-CoA + ATP + Bicarbonate => ADP + H+ + Malonyl-CoA + Phosphate  (hepatocyte_cytosol)

640. fatty acid synthase (n-C10:0)
   3 H+ + Malonyl-CoA + 2 NADPH + octanoate => CO2 + CoA + Decanoate + H2O + 2 NADP+  (hepatocyte_cytosol)

641. fatty acid synthase (n-C12:0)
   Decanoate + 3 H+ + Malonyl-CoA + 2 NADPH => CO2 + CoA + dodecanoate (C12:0) + H2O + 2 NADP+  (hepatocyte_cytosol)

642. fatty acid synthase (C15:0), cytosol
   17 H+ + 6 Malonyl-CoA + 12 NADPH + Propanoyl-CoA (C3:0CoA) => 6 CO2 + 7 CoA + 5 H2O + 12 NADP+ + pentadecanoate (C15:0)  (hepatocyte_cytosol)

643. fatty acid synthase (n-C6:0)
   Acetyl-CoA + 2 H+ + Malonyl-CoA + 2 NADPH => Butyrate + CO2 + 2 CoA + 2 NADP+  (hepatocyte_cytosol)

644. fatty acid synthase (n-C6:0)
   Butyrate + 3 H+ + Malonyl-CoA + 2 NADPH => CO2 + CoA + H2O + Hexanoate + 2 NADP+  (hepatocyte_cytosol)

645. fatty acid synthase (n-C8:0)
   3 H+ + Hexanoate + Malonyl-CoA + 2 NADPH => CO2 + CoA + H2O + 2 NADP+ + octanoate  (hepatocyte_cytosol)

646. acetyl-CoA hydrolase
   Acetyl-CoA + H2O => Acetate + CoA + H+  (hepatocyte_cytosol)

647. argininosuccinate synthase
   L-Aspartate + ATP + L-Citrulline => AMP + N(omega)-(L-Arginino)succinate + H+ + Diphosphate  (hepatocyte_cytosol)

648. aspartate carbamoyltransferase (reversible)
   L-Aspartate + Carbamoyl phosphate <=> N-Carbamoyl-L-aspartate + H+ + Phosphate  (hepatocyte_cytosol)

649. dihydroorotase
   (S)-Dihydroorotate + H2O <=> N-Carbamoyl-L-aspartate + H+  (hepatocyte_cytosol)

650. carbamoyl-phosphate synthase (glutamine-hydrolysing)
   2 ATP + L-Glutamine + H2O + Bicarbonate => 2 ADP + Carbamoyl phosphate + L-Glutamate + 2 H+ + Phosphate  (hepatocyte_cytosol)

651. CTP synthase (glutamine)
   ATP + L-Glutamine + H2O + UTP => ADP + CTP + L-Glutamate + 2 H+ + Phosphate  (hepatocyte_cytosol)

652. glutamine phosphoribosyldiphosphate amidotransferase
   L-Glutamine + H2O + 5-Phospho-alpha-D-ribose 1-diphosphate => L-Glutamate + Diphosphate + 5-Phospho-beta-D-ribosylamine  (hepatocyte_cytosol)

653. GMP synthase (glutamine-hydrolysing)
   ATP + L-Glutamine + H2O + Xanthosine 5'-phosphate => AMP + L-Glutamate + GMP + 2 H+ + Diphosphate  (hepatocyte_cytosol)

654. guanylate kinase (GMP:ATP)
   ATP + GMP <=> ADP + GDP  (hepatocyte_cytosol)

655. aminobutyraldehyde dehydrogenase
   4-Aminobutanal + H2O + NAD+ => 4-Aminobutanoate + 2 H+ + NADH  (hepatocyte_cytosol)

656. aconitase
   Citrate <=> Isocitrate  (hepatocyte_cytosol)

657. adenylate kinase
   AMP + ATP <=> 2 ADP  (hepatocyte_cytosol)

658. adenylate kinase, mitochondrial
   AMP + ATP <=> 2 ADP  (hepatocyte_mitochondrion)

659. adenylate cyclase
   ATP => cAMP + Diphosphate  (hepatocyte_cytosol)

660. 3',5'-cyclic-nucleotide phosphodiesterase
   cAMP + H2O => AMP + H+  (hepatocyte_cytosol)

661. alphaketobutyrate dehydrogenase (mitochondrial)
   2-Oxobutanoate + CoA + NAD+ => CO2 + NADH + Propanoyl-CoA (C3:0CoA)  (hepatocyte_mitochondrion)

662. acetyl-CoA C-acetyltransferase, mitochondrial
   2-Methyl-3-acetoacetyl-CoA + CoA <=> Acetyl-CoA + Propanoyl-CoA (C3:0CoA)  (hepatocyte_mitochondrion)

663. acetyl-CoA C-acetyltransferase, mitochondrial
   2 Acetyl-CoA <=> Acetoacetyl-CoA + CoA  (hepatocyte_mitochondrion)

664. 3-hydroxyacyl-CoA dehydrogenase (acetoacetyl-CoA) mitochondrial
   Acetoacetyl-CoA + H+ + NADH <=> (S)-3-Hydroxybutyryl-CoA + NAD+  (hepatocyte_mitochondrion)

665. 3-hydroxyacyl-CoA dehydratase (3-hydroxybutanoyl-CoA)
   (S)-3-Hydroxybutyryl-CoA <=> trans-But-2-enoyl-CoA + H2O  (hepatocyte_mitochondrion)

666. glutaryl-CoA dehydrogenase, mitochondrial
   FAD + Glutaryl-CoA + H+ <=> trans-But-2-enoyl-CoA + CO2 + FADH2  (hepatocyte_mitochondrion)

667. Hydroxymethylglutaryl CoA synthase (ir)
   Acetoacetyl-CoA + Acetyl-CoA + H2O => CoA + H+ + Hydroxymethylglutaryl-CoA  (hepatocyte_mitochondrion)

668. hydroxymethylglutaryl-CoA lyase, mitochondrial
   Hydroxymethylglutaryl-CoA => Acetoacetate + Acetyl-CoA  (hepatocyte_mitochondrion)

669. (R)-3-Hydroxybutanoate:NAD+ oxidoreductase
   (R)-3-Hydroxybutanoate + NAD+ <=> Acetoacetate + H+ + NADH  (hepatocyte_mitochondrion)

670. 3-oxoacid CoA-transferase
   Acetoacetate + Succinyl-CoA <=> Acetoacetyl-CoA + Succinate  (hepatocyte_mitochondrion)

671. succinate dehydrogenase
   Succinate + Ubiquinone-10 <=> Fumarate + Ubiquinol-10  (hepatocyte_mitochondrion)

672. fumarase, mitochondrial
   Fumarate + H2O <=> L-Malate  (hepatocyte_mitochondrion)

673. malate dehydrogenase, mitochondrial
   L-Malate + NAD+ <=> H+ + NADH + Oxaloacetate  (hepatocyte_mitochondrion)

674. aspartate transaminase, mitochondrial
   2-Oxoglutarate + L-Aspartate <=> L-Glutamate + Oxaloacetate  (hepatocyte_mitochondrion)

675. 4-aminobutyrate transaminase, reversible (mitochondrial)
   4-Aminobutanoate + 2-Oxoglutarate <=> L-Glutamate + Succinic semialdehyde  (hepatocyte_mitochondrion)

676. L-alanine transaminase, mitochondrial
   2-Oxoglutarate + L-Alanine <=> L-Glutamate + Pyruvate  (hepatocyte_mitochondrion)

677. aspartate transaminase, mitochondrial
   2-Oxoglutarate + L-Tyrosine <=> 3-(4-Hydroxyphenyl)pyruvate + L-Glutamate  (hepatocyte_mitochondrion)

678. glutamate 5-kinase, mitochondrial
   ATP + L-Glutamate => ADP + L-Glutamate 5-phosphate  (hepatocyte_mitochondrion)

679. glutamate-5-semialdehyde dehydrogenase, mitochondrial
   L-Glutamate 5-phosphate + H+ + NADPH => L-Glutamate 5-semialdehyde + NADP+ + Phosphate  (hepatocyte_mitochondrion)

680. L-glutamate 5-semialdehyde dehydratase (spontaneous) mitochondrial
   L-Glutamate 5-semialdehyde <=> 1-Pyrroline-5-carboxylate + H+ + H2O  (hepatocyte_mitochondrion)

681. 1-pyrroline-5-carboxylate dehydrogenase, mitochondrial
   1-Pyrroline-5-carboxylate + 2 H2O + NAD+ => L-Glutamate + H+ + NADH  (hepatocyte_mitochondrion)

682. glutamate dehydrogenase (NAD), mitochondrial
   L-Glutamate + H2O + NAD+ <=> 2-Oxoglutarate + H+ + NADH + Ammonium  (hepatocyte_mitochondrion)

683. 2-oxoglutarate dehydrogenase, mitochondrial
   2-Oxoglutarate + CoA + NAD+ => CO2 + NADH + Succinyl-CoA  (hepatocyte_mitochondrion)

684. 5-aminolevulinate synthase
   Glycine + H+ + Succinyl-CoA => 5-Amino-4-oxopentanoate + CO2 + CoA  (hepatocyte_mitochondrion)

685. methylmalonyl-CoA mutase
   (R)-Methylmalonyl-CoA <=> Succinyl-CoA  (hepatocyte_mitochondrion)

686. Succinate--CoA ligase (ADP-forming)
   ATP + CoA + Succinate <=> ADP + Phosphate + Succinyl-CoA  (hepatocyte_mitochondrion)

687. Succinate--CoA ligase (GDP-forming)
   CoA + GTP + Succinate <=> GDP + Phosphate + Succinyl-CoA  (hepatocyte_mitochondrion)

688. aspartate transaminase, mitochondrial
   3-Sulfino-L-alanine + 2-Oxoglutarate => L-Glutamate + 3-Sulfinylpyruvate  (hepatocyte_mitochondrion)

689. glutamate dehydrogenase (NADP), mitochondrial
   L-Glutamate + H2O + NADP+ <=> 2-Oxoglutarate + H+ + NADPH + Ammonium  (hepatocyte_mitochondrion)

690. isoleucine transaminase, mitochondrial
   2-Oxoglutarate + L-Isoleucine <=> (S)-3-Methyl-2-oxopentanoate + L-Glutamate  (hepatocyte_mitochondrion)

691. 3-Methyl-2-oxobutanoate dehydrogenase, mitochondrial
   (S)-3-Methyl-2-oxopentanoate + CoA + NAD+ => 2-Methylbutanoyl-CoA + CO2 + NADH  (hepatocyte_mitochondrion)

692. acyl-CoA dehydrogenase, mitochondrial
   2-Methylbutanoyl-CoA + FAD <=> trans-2-Methylbut-2-enoyl-CoA + FADH2  (hepatocyte_mitochondrion)

693. enoyl-CoA hydratase, mitochondrial
   trans-2-Methylbut-2-enoyl-CoA + H2O <=> (S)-3-Hydroxy-2-methylbutyryl-CoA  (hepatocyte_mitochondrion)

694. 3-hydroxyacyl-CoA dehydrogenase (2-Methylacetoacetyl-CoA), mitochondrial
   (S)-3-Hydroxy-2-methylbutyryl-CoA + NAD+ <=> 2-Methyl-3-acetoacetyl-CoA + H+ + NADH  (hepatocyte_mitochondrion)

695. leucine transaminase, mitochondrial
   2-Oxoglutarate + L-Leucine <=> 4-Methyl-2-oxopentanoate + L-Glutamate  (hepatocyte_mitochondrion)

696. 3-Methyl-2-oxobutanoate dehydrogenase, mitochondrial
   4-Methyl-2-oxopentanoate + CoA + NAD+ => CO2 + Isovaleryl-CoA + NADH  (hepatocyte_mitochondrion)

697. acyl-CoA dehydrogenase, mitochondrial
   FAD + Isovaleryl-CoA <=> 3-Methylbut-2-enoyl-CoA + FADH2  (hepatocyte_mitochondrion)

698. methylcrotonoyl-CoA carboxylase, mitochondrial
   3-Methylbut-2-enoyl-CoA + ATP + Bicarbonate => 3-Methylglutaconyl-CoA + ADP + H+ + Phosphate  (hepatocyte_mitochondrion)

699. methylglutaconyl-CoA hydratase
   3-Methylglutaconyl-CoA + H2O <=> Hydroxymethylglutaryl-CoA  (hepatocyte_mitochondrion)

700. ornithine transaminase, mitochondrial
   2-Oxoglutarate + L-Ornithine <=> L-Glutamate + L-Glutamate 5-semialdehyde  (hepatocyte_mitochondrion)

701. 2-oxoadipate transaminase, mitochondrial
   L-2-Aminoadipate + 2-Oxoglutarate <=> 2-Oxoadipate + L-Glutamate  (hepatocyte_mitochondrion)